Zur regulon
Cyanothece sp. PCC 8801, RegPrecise 3

Biological process: Zinc homeostasis
Effector: Zinc ion, (Zn2+)
Regulator family: FUR
Regulator locus tag: PCC8801_4134
Regulog: Zur - Cyanobacteria
Regulator type: Transcription factor
Regulation mode: repressor
Size: 13 genes in 9 operons
Method: comparative genomics reconstruction; positions are relative to the first gene's start codon

Regulated operons:
Operon cce_1485
  Site: ATGATAATGATAATCATTCTAAT at -32 (score 7)
  cce_1485 (PCC8801_0774): Predicted Mn/Zn chelate ABC transporter, ATP-binding protein
Operon cce_1485
  Site: CTCATAATGATTTTCATAATTGT at -84 (score 4.9)
  cce_1485 (PCC8801_2484): Predicted Mn/Zn chelate ABC transporter, ATP-binding protein
Operon cce_1484
  Site: ACAATTATGAAAATCATTATGAG at -53 (score 4.9)
  cce_1484 (PCC8801_2483): Predicted Mn/Zn chelate ABC transporter, substrate-binding protein
Operon cce_1484
  Site: ATTAGAATGATTATCATTATCAT at -40 (score 7)
  cce_1484 (PCC8801_0773): Predicted Mn/Zn chelate ABC transporter, substrate-binding protein
Operon smtA
  Site: TCTAGAATGATAATCACTCTCAT at -152 (score 5.7)
  smtA (PCC8801_0861): Predicted zinc-binding metallothionein
Operon folE2-yciC
  Site: TTGAGAACGATTATCATTTTAAA at -50 (score 5.9)
  folE2 (PCC8801_0864): GTP cyclohydrolase I (EC 3.5.4.16)
  yciC (PCC8801_0865): Putative zinc chaperone, COG0523 family
Operon hemB2
  Sites: TTGATAATGATTATCATTCCGTG at -72 (score 5.5); ATAATAATGATTATCATTTTTAA at -32 (score 6.7)
  hemB2 (PCC8801_0777): Porphobilinogen synthase (EC 4.2.1.24)
Operon yciC2-COG2319
  Sites: TTGAGAATGATTCTTATTCTTGA at -76 (score 5.4); ATGAGAGTGATTATCATTCTAGA at -38 (score 5.7)
  yciC2 (PCC8801_0862): Putative zinc chaperone, COG0523 family
  COG2319 (PCC8801_0863): WD-40 repeat-containing protein, COG2319 family
Operon znuA-znuB-znuC
  Site: GATACAATGATAATCGTTATCAG at -52 (score 5.3)
  znuA (PCC8801_3888): Zinc ABC transporter, substrate-binding protein
  znuB (PCC8801_3889): Zinc ABC transporter, ATP-binding protein
  znuC (PCC8801_3890): Zinc ABC transporter, permease protein
